Fatty acid beta-oxidation in Shewanella putrefaciens (strain CN-32 / ATCC BAA-453)

Class: Lipid metabolism

Member: 3-ketoacyl-CoA thiolase, gene fadA (Sputcn32_0012), UniProt A4Y1B5, EC 2.3.1.16
  an acyl-CoA + acetyl-CoA = a 3-oxoacyl-CoA + CoA [RHEA:21564]
  Location: Cytoplasm
  Evidence for the pathway: by sequence model
Member: Fatty acid oxidation complex subunit alpha, gene fadB (Sputcn32_0013), UniProt A4Y1B6, EC 4.2.1.17, 5.1.2.3, 5.3.3.8, 1.1.1.35
  a (3S)-3-hydroxyacyl-CoA + NAD(+) = a 3-oxoacyl-CoA + NADH + H(+) [RHEA:22432]
  a (3S)-3-hydroxyacyl-CoA = a (2E)-enoyl-CoA + H2O [RHEA:16105]
  a 4-saturated-(3S)-3-hydroxyacyl-CoA = a (3E)-enoyl-CoA + H2O [RHEA:20724]
  (3S)-3-hydroxybutanoyl-CoA = (3R)-3-hydroxybutanoyl-CoA [RHEA:21760]
  a (3Z)-enoyl-CoA = a 4-saturated (2E)-enoyl-CoA [RHEA:45900]
  a (3E)-enoyl-CoA = a 4-saturated (2E)-enoyl-CoA [RHEA:45228]
  Evidence for the pathway: by sequence model
Member: 3-ketoacyl-CoA thiolase, gene fadI (Sputcn32_2460), UniProt A4Y898, EC 2.3.1.16
  an acyl-CoA + acetyl-CoA = a 3-oxoacyl-CoA + CoA [RHEA:21564]
  Location: Cytoplasm
  Evidence for the pathway: by sequence model
Member: Fatty acid oxidation complex subunit alpha, gene fadJ (Sputcn32_2459), UniProt A4Y897, EC 4.2.1.17, 5.1.2.3, 1.1.1.35
  a (3S)-3-hydroxyacyl-CoA = a (2E)-enoyl-CoA + H2O [RHEA:16105]
  a 4-saturated-(3S)-3-hydroxyacyl-CoA = a (3E)-enoyl-CoA + H2O [RHEA:20724]
  a (3S)-3-hydroxyacyl-CoA + NAD(+) = a 3-oxoacyl-CoA + NADH + H(+) [RHEA:22432]
  (3S)-3-hydroxybutanoyl-CoA = (3R)-3-hydroxybutanoyl-CoA [RHEA:21760]
  Location: Cytoplasm
  Function: Catalyzes the formation of a hydroxyacyl-CoA by addition of water on enoyl-CoA. Also exhibits 3-hydroxyacyl-CoA epimerase and 3-hydroxyacyl-CoA dehydrogenase activities.
  Evidence for the pathway: by sequence model
